Reaction: Succinyl-CoA + D-Proline <-> Coenzyme A + N-Succinyl-D-proline (SABIO-RK)

Geobacillus kaustophilus: Acyltransferases (EC 2.3.1), GK0925 (Q5L1H0). Source: Evolution of enzymatic activities in the enolase superfamily: N-succinylamino acid racemase and a new pathway for the irreversible conversion of D- to L-amino acids (PMID 16584181).
  - D-Proline + Succinyl-CoA => N-Succinyl-D-proline + Coenzyme A; recombinant; pH 7.9, 25 °C; concentration(D-Proline) 0.05 M, kcat 0.0043 s^-1, concentration(Succinyl-CoA) 0.005 M